MAML3-RBP-Jkappa-Notch2 complex
Organism: Mammalia
Source: CORUM 5.0

Subunits:
1. MAML3
2. NOTCH2
3. Rbpj